Serotonin transporter activation to seizure
Adverse outcome pathway 223, AOP-Wiki

Events in order:
1. Molecular initiating event: Increased, serotonin transporter activity [cellular level]
2. Key event: Decreased, extracellular serotonin [molecular level]
3. Key event: Increased, intracellular serotonin [cellular level]
4. Key event: Increased, packaged serotonin [cellular level]
5. Key event: Increased, synaptic release [cellular level]
6. Key event: Increased, extracellular serotonin [molecular level]
7. Key event: Decreased, 5-HT3 [tissue level]
8. Adverse outcome: Increased, seizure [individual level]

Causal links:
- Increased, serotonin transporter activity -> Increased, intracellular serotonin (adjacent)
- Increased, serotonin transporter activity -> Decreased, extracellular serotonin (adjacent)
- Increased, intracellular serotonin -> Increased, packaged serotonin (adjacent)
- Increased, packaged serotonin -> Increased, synaptic release (adjacent)
- Increased, synaptic release -> Increased, extracellular serotonin (adjacent)
- Increased, extracellular serotonin -> Decreased, 5-HT3 (adjacent)
- Decreased, 5-HT3 -> Increased, seizure (adjacent)

Prototypical stressors: serotonin transporter activation

Background:
Larry: The serotonin transporter may be repressed by SSRI, thus extracellular serotonin is increased and seizure is reduced. However, I did not add this "SSRI inhibits serotonin transporter" relationship into the AOP since SSRI inhibition does not contribute directly to the AOP (It modified the MIE "the activation of serotonin transporter"), but it certainly could be a modifier to prevent the adverse outcome.